dgkaa, diacylglycerol kinase, alpha a (Danio rerio)
===================================================

Lipid-related gene in the LIPID MAPS Proteome Database (LMP012197). Gene ID 724010. UniProt Q1ECW5.

Synonyms: dgka; zgc:136759
Catalytic Activity: ATP + 1,2-diacyl-sn-glycerol = ADP + 1,2- diacyl-sn-glycerol 3-phosphate.
Similarity: Belongs to the eukaryotic diacylglycerol kinase family.
Similarity: Contains 1 DAGKc domain.
Similarity: Contains 2 EF-hand domains.
Similarity: Contains 2 phorbol-ester/DAG-type zinc fingers.
GO function: ATP binding (IEA); calcium ion binding (IEA); diacylglycerol kinase activity (IEA); NAD+ kinase activity (IEA)
GO process: intracellular signal transduction (IEA); protein kinase C-activating G-protein coupled receptor signaling pathway (IEA)
Domains: ATP-NAD kinase-like domain; Diacylglycerol kinase type I, N-terminal; Diacylglycerol kinase, accessory domain; Diacylglycerol kinase, catalytic domain; EF-Hand 1, calcium-binding site; EF-hand domain; EF-hand domain pair; Protein kinase C-like, phorbol ester/diacylglycerol-binding domain